Regulator: TNP2 (transition protein 2)
Species: Homo sapiens
Database: CollecTRI2
Regulator class: candidate transcription cofactor
Content: signed links from curated resources and from text mining of abstracts (ExTRI2); counts in brackets are statements of an increase or a decrease

Activated targets (3):
- ABCA1 (ATP binding cassette subfamily A member 1): ExTRI2; PMID 25323823
- CETP (cholesteryl ester transfer protein): ExTRI2 (2 up, 0 down); PMID 2295691, 2474544, 9751231, 2794785
- IL6 (interleukin 6): ExTRI2; PMID 14697966

Repressed targets (3):
- TNP1 (transition protein 1): ExTRI2; PMID 11385107
- TNF (tumor necrosis factor): ExTRI2 (0 up, 2 down); PMID 25323823, 24345260
- TLR4 (toll like receptor 4): ExTRI2; PMID 24345260

Targets with no sign in the literature, given a positive sign by the database's default rules (2):
- PHOX2B (paired like homeobox 2B): ExTRI2; PMID 36815592
- SCN10A (sodium voltage-gated channel alpha subunit 10): ExTRI2; PMID 35682672
